Relations of Homo sapiens GLB1L2 in Comparative Toxicogenomics Database, through Pathway Commons

GLB1L2 is affected by 17beta-estradiol [PMID 31614463]; Copper [PMID 20971185]; Lactic Acid [PMID 30851411]; N(alpha)-methyl-L-tryptophan [PMID 31054353]; N-methyl-4-phenylpyridinium [PMID 24810058]; all-trans-retinoic acid [PMID 33167477]; aristolochic acid A [PMID 33212167]; benzene [PMID 19162166]; benzo[a]pyrene [PMID 27901495]; progesterone [PMID 20864642]; sodium arsenite [PMID 34032870]; sunitinib [PMID 31533062]; triclosan [PMID 30510588]; valproic acid [PMID 17292431, 17963808, 19101580, 23179753, 25979313, 28001369 and 1 more].